Elovl2 (MGI:MGI:1858960)
Organism: Mus musculus
Type: Gene Ontology causal activity model

Annotated activities:
- Elovl2 has acyltransferase activity, transferring groups other than amino-acyl groups [direct assay: PMID 11567032]
- Elovl2 acts causally upstream of or within very long-chain fatty acid metabolic process [direct assay: PMID 11567032]